Receptor: Mapk14
Organism: Mus musculus
Protein name: Mitogen-activated protein kinase 14

Ligands in cell-cell communication lists:
1. Rb1 (Retinoblastoma-associated protein): listed by Ding 2016